Candidate Homo sapiens genes, from OCR of the figure and alias matching: GNG8, GNG11, GNAI2, GNAO1, GABRP, GABRA4, GNG12, GNAI3, GNB3, GNG4, PRKACB, GABRB2, ADCY1, GABRG1, ADCY4, ADCY6, GABRQ, GNG5, GABBR2, GABRE, ADCY7, HAP1, GNB5, GNGT2, GABRA6, CACNA1D, NSF, KCNJ6, TRAK2, GABRA3, PRKACA, GABARAP, CACNA1A, GNG13, GABRB3, PLCL1, GNB1, GNB2, GPHN, GNG2, GABRG3, GABRA1, GNG10, GNB4, GNG3, GABRA2, GABRG2, GNG7, GNGT1, GABRD, CAMK2A, CAMK2B, CHRNA6, FYN, GNAI1, JAK2, GNA11, GNAQ, PIK3R3, AKT3, PIK3R5, MAPK1, MAPK3, BCL2, FOS, PLCB2, ATF2, DRD3, DRD4, GNAL, PPP2CB, GRIA1, GRIA2, PPP2R5E, PPP1CB, KIF5A, PPP2R1A, MAPK13, MAPK8, MAPK9, MAPK10, KIF5C, GSK3B, GSK3A

Caption: Gene expression changes in neurotransmitter signaling pathways. (A) GABA-ergic synapse pathway. Signaling Pathway Impact Analysis (SPIA) of the microarray data revealed significant enrichment of differentially expressed genes (DEGs) in the “GABAergic synapse” pathway (Bonferroni p = 0.005). Nodes and edges of the graph represent genes and their relations, respectively. Colored nodes indicate DEGs with color proportional to log2 fold change values. White node are genes that are not expressed differentially. (B) DEGs of the cholinergic synapse pathway. Gene expression data analysis by SPIA revealed differentially expressed genes that are involved in the “cholinergic signaling” pathway (Bonferroni p = 0.038). Interaction of differentially expressed genes are presented here. The complete pathway is shown in Supplementary Figure . (C) DEGs of the dopaminergic synapse pathway. Microarray data analysis by SPIA showed that a significant number of the differentially expressed genes was enriched in the dopaminergic signaling pathway (Bonferroni p = 0.035). Interaction of differentially expressed genes are presented here; the complete pathway is depicted in Supplementary Figure .
Paper: Altered Expression of Genes Encoding Neurotransmitter Receptors in GnRH Neurons of Proestrous Mice. Csaba Vastagh, et al. Front Cell Neurosci. 2016;10:230. PMC5054603, F3
Pathway figure: Gene expression changes in neurotransmitter signaling pathways
